MNXR176072: RXN-11535.c

Reaction: NADP(+) (MNXM5) + 3-dehydroteasterone (MNXM734861) + H2O (WATER) = 3-dehydro-6-deoxoteasterone (MNXM732213) + O2 (MNXM735438) + NADPH (MNXM738702)
Not balanced or not checked.

The same reaction in each source database:
- ModelSEED rxn21917 (RXN-11535.c): NADPH + O2 + 3-Dehydro-6-deoxoteasterone = H2O + NADP + H+ + 3-Dehydroteasterone
